IMP biosynthesis via salvage pathway in Methanocaldococcus infernus (strain DSM 11812 / JCM 15783 / ME)

Class: Purine metabolism

Sub-pathway: IMP from hypoxanthine
Step 1 of 1: Hypoxanthine/guanine phosphoribosyltransferase, gene hpt (Metin_1083), UniProt D5VT38, EC 2.4.2.8
  IMP + diphosphate = hypoxanthine + 5-phospho-alpha-D-ribose 1-diphosphate [RHEA:17973]
  GMP + diphosphate = guanine + 5-phospho-alpha-D-ribose 1-diphosphate [RHEA:25424]
  Location: Cytoplasm
  Evidence for the pathway: by sequence model
